Reaction: diphosphate + AMP + L-Glutamyl-tRNA(Glu) = ATP + L-glutamate + a tRNAglu
Not balanced or not checked.
Compounds:
- diphosphate (MNXM11; chebi:33019), HO7P2, charge -3, SMILES [H]OP(=O)([O-])OP(=O)([O-])[O-]
- AMP (MNXM728294; chebi:456215), C10H12N5O7P, charge -2, SMILES NC1=NC=NC2=C1N=CN2[C@@H]1O[C@H](COP(=O)([O-])[O-])[C@@H](O)[C@H]1O
- L-Glutamyl-tRNA(Glu) (MNXM731032; biggM:glutrna), C15H19N6O6*, charge 0, SMILES [*]CC1OC(N2C=NC3=C2N=CN=C3N)C(OC(=O)C([NH3+])CCC(=O)[O-])C1O
- ATP (MNXM3; chebi:30616), C10H12N5O13P3, charge -4, SMILES NC1=NC=NC2=C1N=CN2[C@@H]1O[C@H](COP(=O)([O-])OP(=O)([O-])OP(=O)([O-])[O-])[C@@H](O)[C@H]1O
- L-glutamate (MNXM741173; chebi:29985), C5H8NO4, charge -1, SMILES [NH3+][C@@H](CCC(=O)[O-])C(=O)[O-]
- a tRNAglu (MNXM90886; metacycM:GLT-tRNAs), C28H34N11O21P3*, charge -3, SMILES [*]OP(=O)([O-])OC[C@H]1O[C@@H](N2C=CC(N)=NC2=O)[C@H](O)[C@@H]1OP(=O)([O-])OC[C@H]1O[C@@H](N2C=CC(N)=NC2=O)[C@H](O)[C@@H]1OP(=O)([O-])OC[C@H]1O[C@@H](N2C=NC3=C(N)N=CN=C32)[C@H](O)[C@@H]1O

The same reaction in each source database:
- BiGG: AMP C10H12N5O7P + L-Glutamyl-tRNA(Glu) + Diphosphate = ATP C10H12N5O13P3 + L-Glutamate + TRNA (Glu)
- BiGG: AMP C10H12N5O7P + L-Glutamyl-tRNA(Glu) + H+ + Diphosphate = ATP C10H12N5O13P3 + L-Glutamate + TRNA (Glu)
- BiGG: AMP C10H12N5O7P + L-Glutamyl-tRNA(Glu) + Diphosphate = ATP C10H12N5O13P3 + L-Glutamate + H+ + TRNA (Glu)

Names: Glutamyl-tRNA synthetase; Glutamyl tRNA synthetase; Glutamyl tRNA synthetase mitochondrial; glutamate--tRNA ligase; glutamate--tRNA(Gln) ligase
EC numbers: 6.1.1; 6.1.1.17 (glutamate--tRNA ligase); 6.1.1.24 (glutamate--tRNA(Gln) ligase)
Source identifiers: BiGG GLUTRS, BiGG GLUTRS_1, BiGG GLUTRS_2, BiGG GLUTRS_3, BiGG GLUTRSm
MetaNetX MNXR145080
